# UDP-N-acetylmuramate:NADP+ oxidoreductase
KEGG reaction R03192

[Equation]
UDP-N-acetylmuramate + NADP+ <=> UDP-N-acetyl-3-(1-carboxyvinyl)-D-glucosamine + NADPH + H+

[Compounds]
  NADPH (C00005, C21H30N7O17P3)
  NADP+ (C00006, C21H29N7O17P3)
  H+ (C00080, H)
  UDP-N-acetylmuramate (C01050, C20H31N3O19P2)
  UDP-N-acetyl-3-(1-carboxyvinyl)-D-glucosamine (C04631, C20H29N3O19P2)

[Substrate-product pairs]
  NADPH / NADP+ (RC00001)
  UDP-N-acetylmuramate / UDP-N-acetyl-3-(1-carboxyvinyl)-D-glucosamine (RC02639)

[Pathways]
  Amino sugar and nucleotide sugar metabolism (map00520)
  Peptidoglycan biosynthesis (map00550)
  Metabolic pathways (map01100)
  Biosynthesis of nucleotide sugars (map01250)

[Modules]
  UDP-MurNAc biosynthesis, Fru-6P => UDP-MurNAc (M00995)

[Enzymes]
  UDP-N-acetylmuramate dehydrogenase (EC 1.3.1.98)

[Orthologs]
  UDP-N-acetylmuramate dehydrogenase (murB, K00075): E. coli murB

[Comment]
  NAD+ (see R03191)

[Cross-references]
  RHEA: 12251
